MNXR170396: reaction in the MetaNetX namespace

Reaction: (3R)-hydroxy-(5Z)-dodecenoyl-[ACP] (MNXM1090817) = (2E,5Z)-dodecadienoyl-[ACP] (MNXM1090818) + H2O (WATER)
Not balanced or not checked.
Compounds:
- (3R)-hydroxy-(5Z)-dodecenoyl-[ACP] (MNXM1090817; rheaG:14043)
- (2E,5Z)-dodecadienoyl-[ACP] (MNXM1090818; rheaG:14044)
- H2O (WATER; mnx:WATER), H2O, charge 0, SMILES [H]O[H]

The same reaction in each source database:
- Rhea 54948: (3R)-hydroxy-(5Z)-dodecenoyl-[ACP] = (2E,5Z)-dodecadienoyl-[ACP] + H2O
